superoxide:superoxide oxidoreductase
KEGG reaction R00275

Equation:
2 Superoxide + 2 H+ <=> Hydrogen peroxide + Oxygen

Compounds:
  Oxygen (C00007, O2)
  Hydrogen peroxide (C00027, H2O2)
  H+ (C00080, H)
  Superoxide (C00704, O2)

Enzymes:
  superoxide dismutase (EC 1.15.1.1)

Cross-references:
  RHEA: 20699
